Caption: Metabolic pathway for fipronil degradation by S. acidaminiphila
Paper: Degradation of fipronil by Stenotrophomonasacidaminiphila isolated from rhizospheric soil of Zea mays. Shivani Uniyal, et al. 3 Biotech. 2016 Jun;6(1):48. PMC4746198, F4
Pathway figure: Metabolic pathway for fipronil degradation by S
